Relations of Homo sapiens EHMT1 in Comparative Toxicogenomics Database, through Pathway Commons
Pathway Commons computed the links between genes from records about chemicals. Many just mean that two genes share a chemical or a treatment in the cited papers.

EHMT1 has its expression controlled by EGF [PMID 28787001].
EHMT1 has its state changed by AQP7 [PMID 11972053, 32406909]; AQP9 [PMID 11972053, 19341753, 32406909]; AS3MT [PMID 28537708, 32406909]; CTSL [PMID 23968587, 32406909]; GSTO1 [PMID 16930657, 32406909]; PNP [PMID 12928150, 19248796, 32406909]; SLCO1B1 [PMID 16479312, 32406909].
EHMT1 is affected by (-)-epigallocatechin 3-gallate [PMID 22079256]; 17beta-estradiol [PMID 22574217, 22952798]; 2,3,7,8-tetrachlorodibenzodioxine [PMID 29704546]; 4,4'-sulfonyldiphenol [PMID 31601247]; CGP 52608 [PMID 28238834]; CH-223191 [PMID 29704546]; acrolein [PMID 32699268]; aflatoxin B1 [PMID 30157460]; alpha-pinene [PMID 32699268]; amiodarone [PMID 19774075]; arsenite(3-) [PMID 32406909]; benzo[a]pyrene [PMID 20064835, 20106945, 26238291]; benzo[a]pyrene diol epoxide I [PMID 19150397, 26238291]; benzo[e]pyrene [PMID 30157460]; bisphenol A [PMID 31601247]; butanal [PMID 26079696]; copper(II) oxide [PMID 22077320]; copper(II) sulfate [PMID 19549813]; coumestrol [PMID 19167446]; cyclosporin A [PMID 27989131]; dicrotophos [PMID 28302478]; geldanamycin [PMID 26705709]; hydrogen peroxide [PMID 27655674]; ivermectin [PMID 32959892]; lead(0) [PMID 28903495].
EHMT1 is affected by menadione [PMID 20044591]; methapyrilene [PMID 30157460]; ozone [PMID 32699268]; potassium chromate [PMID 22079256]; potassium dichromate [PMID 29391238]; sepantronium [PMID 28787001]; silicon dioxide [PMID 25895662]; sodium arsenite [PMID 22952798]; thimerosal [PMID 27188386]; trichostatin A [PMID 24935251]; valproic acid [PMID 23179753, 26272509]; volatile organic compound [PMID 32699268]; vorinostat [PMID 27188386].
EHMT1 is in a complex with G3BP1; RORA.